Phenylpropionates
Homo sapiens, Comparative Toxicogenomics Database, MeSH D010666

Phenylpropionates analog results in increased expression of mRNA:
- PPARA, PPARG (PMID 16626515)
